Candidate Homo sapiens genes, from OCR of the figure and alias matching: INSR, MTOR, IRS1

Caption: Overview of the therapeutic effect of baicalein against insulin resistance (IR). Under IR conditions, protein tyrosine phosphatase 1B (PTP1B) is overexpressed, phosphorylation levels of mammalian target of rapamycin (mTOR) and cAMP-responsive element–binding protein (CREB) are enhanced, whereas peroxisome proliferator-activated receptor-γ coactivator (PGC)-1α and PI3K/AKT insulin pathways are inactive both in liver and skeletal muscle tissues. Baicalein improves glucose metabolism via enhancing phosphorylation of the PI3K/AKT/glycogen synthase kinase-3β (GSK-3β) signal pathway, increasing dephosphorylation of mTOR and CREB, resulting in an increase in glycogen synthesis and a decrease in gluconeogenesis both in liver and skeletal muscle. Baicalein also improves glucose uptake by skeletal muscles through improving Ca2+/calmodulin-dependent protein kinases II (CaMKII)-5′-adenosine monophosphate-activated protein kinase (AMPK) turbulence and reversing glucose transporter 4 (GLUT4) nuclear translocation in a GLP-1R-dependent manner. → (Direct stimulatory modification); ┴ (Direct Inhibitory modification); ↑ (Up regulate); ↓ (Down regulate); PI3K (Phosphoinositide 3-Kinase); AKT (protein kinase B); GLP-1R (Glucagon-like peptide-1 receptor); INSR (insulin receptor); IRS-1 (insulin Receptor Substrate-1)
Paper: Baicalein Ameliorates Insulin Resistance of HFD/STZ Mice Through Activating PI3K/AKT Signal Pathway of Liver and Skeletal Muscle in a GLP-1R-Dependent Manner. Na Liu, et al. Antioxidants (Basel). 2024 Oct;13(10). PMC11505556, F11
Pathway figure: Therapeutic effect of baicalein against insulin resistance (IR)
